PLXNA4 (Homo sapiens): relations recorded in Comparative Toxicogenomics Database
Pathway Commons computed the links between genes from records about chemicals. Many just mean that two genes share a chemical or a treatment in the cited papers.

PLXNA4 has its expression controlled by INS [PMID 28628672]; NOG [PMID 27188386]; TGFB1 [PMID 30165855].
PLXNA4 has its state changed by CXCL8 [PMID 25435355, 28238931]; HSPA1A [PMID 25435355, 31730894].
PLXNA4 is affected by (-)-citrinin [PMID 36460223]; 17alpha-ethynylestradiol [PMID 18936297, 20170705, 26865667]; 17beta-estradiol [PMID 30165855]; 3-isobutyl-1-methyl-7H-xanthine [PMID 28628672]; 4,4'-sulfonyldiphenol [PMID 28628672]; CGP 52608 [PMID 28238834]; N-methyl-4-phenylpyridinium [PMID 24810058]; T-2 toxin [PMID 31863870]; aflatoxin B1 [PMID 27153756]; benzo[a]pyrene [PMID 25435355, 27901495]; bisphenol A [PMID 20170705, 23557687, 27685785, 31601247]; bisphenol F [PMID 28628672]; butanal [PMID 26079696]; carbamazepine [PMID 25979313]; cobalt dichloride [PMID 19320972]; dexamethasone [PMID 25047013, 28628672]; dorsomorphin [PMID 27188386]; doxorubicin [PMID 29803840]; folic acid [PMID 21867686]; fulvestrant [PMID 31601247]; genistein [PMID 26865667]; indometacin [PMID 28628672]; lead(0) [PMID 24519525]; methylmercury chloride [PMID 28001369]; perfluorohexanesulfonic acid [PMID 25812627].
PLXNA4 is affected by perfluorooctanoic acid [PMID 25812627]; phenylmercury acetate [PMID 26272509, 27188386]; sodium arsenite [PMID 34032870]; sunitinib [PMID 31533062]; vorinostat [PMID 27188386].
PLXNA4 is in a complex with RORA.